# PurR regulon

Organism: Edwardsiella tarda EIB202
Source: RegPrecise 3
Regulator type: Transcription factor
Regulation mode: repressor
Size: 26 genes in 20 operons
Method: comparative genomics reconstruction; positions are relative to the first gene's start codon

Regulated operons:
Operon xanP
  Site: ACGCAAACGATTGCTT at -70 (score 5.3)
  xanP (ETAE_0025): xanthine/uracil permease, NCS2 family
Operon purB
  Site: ACGCAAACGCTTTCCT at 184 (score 5.1)
  purB (ETAE_2056): adenylosuccinate lyase
Operon purH-purD
  Site: ACGCAAACGTTTTCGT at -116 (score 6)
  purH (ETAE_0186): phosphoribosylaminoimidazolecarboxamide formyltransferase / IMP cyclohydrolase
  purD (ETAE_0185): phosphoribosylamine--glycine ligase
Operon purE-purK
  Site: ACGCAAACGTTTTCCT at -114 (score 5.7)
  purE (ETAE_2700): phosphoribosylaminoimidazole carboxylase catalytic subunit
  purK (ETAE_2701): phosphoribosylaminoimidazole carboxylase ATPase subunit
Operon purA
  Site: GCGCAATCGTGTGCGA at -81 (score 4.4)
  purA (ETAE_0358): adenylosuccinate synthetase
Operon purM-purN
  Site: TAGCAAACGTTTGCTT at -116 (score 4.9)
  purM (ETAE_1086): phosphoribosylformylglycinamidine cyclo-ligase
  purN (ETAE_1085): phosphoribosylglycinamide formyltransferase 1
Operon purR
  Site: AGGCAAACGATTAACA at -57 (score 4.3)
  purR (ETAE_1674): purine nucleotide synthesis repressor
Operon purT
  Site: ACGCAAACGGTTTCGT at -107 (score 5.9)
  purT (ETAE_1838): phosphoribosylglycinamide formyltransferase 2
Operon purL
  Site: ACGCAAACGGTTTCGT at -116 (score 5.9)
  purL (ETAE_0774): phosphoribosylformylglycinamidine synthase
Operon guaB-guaA
  Site: AGGCAACCGGTTTCGG at -79 (score 5)
  guaB (ETAE_2787): inosine-5'-monophosphate dehydrogenase
  guaA (ETAE_2786): GMP synthase
Operon pyrD
  Site: AGTAAAACGTTTGCTT at -108 (score 3.9)
  pyrD (ETAE_1248): dihydroorotate dehydrogenase
Operon pyrB-pyrI
  Site: GGGTAACCGTTTGCGC at -322 (score 4.1)
  pyrB (ETAE_3125): aspartate carbamoyltransferase catalytic subunit
  pyrI (ETAE_3124): aspartate carbamoyltransferase, regulatory subunit
Operon purC
  Site: ACGCAATCGTTTGGCT at -97 (score 4.5)
  purC (ETAE_1098): phosphoribosylaminoimidazole-succinocarboxamidesynthase
Operon yhhQ
  Site: GCGTTAACGATTGCGT at -127 (score 3.8)
  yhhQ (ETAE_0019): conserved inner membrane protein
Operon codB-codA
  Site: AAGAAAACGTTTGCTT at -83 (score 4.6)
  codB (ETAE_3253): cytosine permease
  codA (ETAE_3252): cytosine deaminase
Operon glyA
  Site: TGCCAAACGATTGCGT at -147 (score 4)
  glyA (ETAE_2821): serine/glycine hydroxymethyltransferase
Operon prs
  Site: AAGAAAACGTTTTCGT at -421 (score 5.1)
  prs (ETAE_1402): ribose-phosphate pyrophosphokinase
Operon tsx
  Site: ACGCAATCGATTACGC at -184 (score 5.4)
  tsx (ETAE_2935): nucleoside-specific channel-forming protein
Operon yjcD
  Site: ACGTAATCGATTACGT at -144 (score 4.9)
  yjcD (ETAE_3163): putative xanthine/uracil permease
Operon purP
  Site: ATATAAGCGTTTGCGT at -132 (score 3.8)
  purP (ETAE_3545): high affinity adenine permease

Biological process: Purine metabolism
Effector: Hypoxanthine; Guanine
Regulator family: LacI
Regulator locus tag: ETAE_1674
Regulog: PurR - Enterobacteriales
